# 19-Nor-17alpha-pregn-5(10)-en-20-yne-3alpha,17beta-diol
KEGG compound C14652
Also called: 17alpha-Ethynylestr-5(10)-ene-3alpha,17beta-diol

Properties
* Formula: C20H28O2
* Exact mass: 300.2089
* Mol weight: 300.43

Cross-references
* CAS: 21466-08-0
* PubChem: 17395652
* ChEBI: 34186
* NIKKAJI: J42.500A
